# RANGAP1
Type: protein
Organism: Homo sapiens
Identifier: P46060
Protein name: Ran GTPase-activating protein 1

Curated causal relations that act on it:
CDK1 (Cyclin-dependent kinase 1) up-regulates RANGAP1 by phosphorylation at Thr409 (GQGEKSAtPSRKILD), Ser442 (STFLAFPsPEKLLRL), Ser428 (EPAPVLSsPPPADVS); acting in CyclinB/CDK1.
  Evidence (PMID 15037602; Homo sapiens): Here, we show that rangap1 is phosphorylated on residues t409, s428, and s442. Phosphorylation occurs before nuclear envelope breakdown and is maintained throughout mitosis. The m-phase kinase cyclin b/cdk1 phosphorylates rangap1 efficiently in vitro, and t409 phosphorylation correlates with nuclear accumulation of cyclin b1 in vivo.
  Evidence (PMID 15037602; Homo sapiens): Here, we show that rangap1 is phosphorylated on residues t409, s428, and s442. Phosphorylation occurs before nuclear envelope breakdown and is maintained throughout mitosis . Alternatively, phosphorylated rangap1 may recruit specific sumo target proteins to ranbp2's catalytic domain.

CSNK2A1 (Casein kinase II subunit alpha) up-regulates RANGAP1 by phosphorylation at Ser358 (AKVLASLsDDEDEEE).
  Evidence (PMID 16428860; Homo sapiens): Phosphorylation of rangap1 stabilizes its interaction with ran and ranbp1. Serine-358 (358s) was identified as the major phosphorylation site. Experiments using purified recombinant kinase and specific inhibitors such as drb and apigenin strongly suggest that casein kinase ii (ck2) is the responsible kinase

CyclinB/CDK1 (complex: CDK1, CCNB1) up-regulates RANGAP1 by phosphorylation at Ser428 (EPAPVLSsPPPADVS), Thr409 (GQGEKSAtPSRKILD), Ser442 (STFLAFPsPEKLLRL).
  Evidence (PMID 15037602; Homo sapiens): Here, we show that rangap1 is phosphorylated on residues t409, s428, and s442. Phosphorylation occurs before nuclear envelope breakdown and is maintained throughout mitosis . Alternatively, phosphorylated rangap1 may recruit specific sumo target proteins to ranbp2's catalytic domain.
  Evidence (PMID 15037602; Homo sapiens): Here, we show that rangap1 is phosphorylated on residues t409, s428, and s442. Phosphorylation occurs before nuclear envelope breakdown and is maintained throughout mitosis. The m-phase kinase cyclin b/cdk1 phosphorylates rangap1 efficiently in vitro, and t409 phosphorylation correlates with nuclear accumulation of cyclin b1 in vivo.